One subsystem of iB21_1397, a genome-scale metabolic model of Escherichia coli BL21(DE3): 19 reactions and 19 genes.

1. Aspartate kinase, EC 2.7.2.4
   L-Aspartate + ATP <=> 4-Phospho-L-aspartate + ADP  (cytosol)
   Genes: thrA or metL or lysC

2. Aspartate-semialdehyde dehydrogenase, EC 1.2.1.11
   L-Aspartate 4-semialdehyde + NADP+ + Phosphate <=> 4-Phospho-L-aspartate + H+ + NADPH  (cytosol)
   Genes: asd

3. L-allo-threonine dehydrogenase, EC 1.1.1.381
   L-Allo-threonine + NADP+ <=> L-2-Amino-3-oxobutanoate + H+ + NADPH  (cytosol)
   Genes: ydfG

4. L-2-amino-3-oxobutanoate decarboxylation (spontaneous), EC 1.1.1.381
   L-2-Amino-3-oxobutanoate + H+ => Aminoacetone + CO2  (cytosol)
   Genes: none (spontaneous)

5. Aminopropanol dehydrogenase reversible, EC 2.3.1.37, 1.1.1.75
   Aminoacetone + H+ + NADH <=> 1-Aminopropan-2-ol + NAD+  (cytosol)
   Genes: gldA

6. Homoserine dehydrogenase (NADPH), EC 1.1.1.3
   L-Homoserine + NADP+ <=> L-Aspartate 4-semialdehyde + H+ + NADPH  (cytosol)
   Genes: metL or thrA

7. Dihydrodipicolinate synthase
   L-Aspartate 4-semialdehyde + Pyruvate => 2,3-Dihydrodipicolinate + 2 H2O + H+  (cytosol)
   Genes: dapA

8. Dihydrodipicolinate reductase (NADPH), EC 1.3.1.26
   2,3-Dihydrodipicolinate + H+ + NADPH => NADP+ + 2,3,4,5-Tetrahydrodipicolinate  (cytosol)
   Genes: dapB

9. Tetrahydrodipicolinate succinylase, EC 2.3.1.117
   H2O + Succinyl-CoA + 2,3,4,5-Tetrahydrodipicolinate => CoA + N-Succinyl-2-L-amino-6-oxoheptanedioate  (cytosol)
   Genes: dapD

10. Succinyldiaminopimelate transaminase, EC 2.6.1.17
   2-Oxoglutarate + N-Succinyl-LL-2,6-diaminoheptanedioate <=> L-Glutamate + N-Succinyl-2-L-amino-6-oxoheptanedioate  (cytosol)
   Genes: argD

11. Homoserine kinase, EC 2.7.1.39
   ATP + L-Homoserine => ADP + H+ + O-Phospho-L-homoserine  (cytosol)
   Genes: thrB

12. Threonine synthase, EC 4.2.3.1
   H2O + O-Phospho-L-homoserine => Phosphate + L-Threonine  (cytosol)
   Genes: thrC

13. Threonine aldolase, EC 4.1.2.5, 4.1.2.48
   L-Threonine => Acetaldehyde + Glycine  (cytosol)
   Genes: glyA or ltaE

14. Phospho-L-threonine phosphatase (periplasmic), EC 3.1.3
   H2O + L-Threonine O-3-phosphate => Phosphate + L-Threonine  (periplasm)
   Genes: aphA

15. Succinyl-diaminopimelate desuccinylase, EC 3.5.1.18
   H2O + N-Succinyl-LL-2,6-diaminoheptanedioate => LL-2,6-Diaminoheptanedioate + Succinate  (cytosol)
   Genes: dapE

16. Diaminopimelate epimerase, EC 5.1.1.7
   LL-2,6-Diaminoheptanedioate <=> Meso-2,6-Diaminoheptanedioate  (cytosol)
   Genes: dapF

17. Diaminopimelate decarboxylase, EC 4.1.1.20
   Meso-2,6-Diaminoheptanedioate + H+ => CO2 + L-Lysine  (cytosol)
   Genes: lysA

18. Lysine decarboxylase, EC 4.1.1.18
   H+ + L-Lysine => 1,5-Diaminopentane + CO2  (cytosol)
   Genes: ldcC

19. L-allo-Threonine Aldolase
   L-Allo-threonine => Acetaldehyde + Glycine  (cytosol)
   Genes: glyA or ltaE

Subsystem: Threonine and Lysine Metabolism